L-valine biosynthesis in Albidiferax ferrireducens (strain ATCC BAA-621 / DSM 15236 / T118) (Rhodoferax ferrireducens)

Class: Amino-acid biosynthesis

Sub-pathway: L-valine from pyruvate
Step 2 of 4: Ketol-acid reductoisomerase (NADP(+)), gene ilvC (Rfer_3324), UniProt Q21T70, EC 1.1.1.86
  (2R)-2,3-dihydroxy-3-methylbutanoate + NADP(+) = (2S)-2-acetolactate + NADPH + H(+) [RHEA:22068]
  (2R,3R)-2,3-dihydroxy-3-methylpentanoate + NADP(+) = (S)-2-ethyl-2-hydroxy-3-oxobutanoate + NADPH + H(+) [RHEA:13493]
  Cofactors: Mg(2+)
  Evidence for the pathway: by sequence model
Step 3 of 4: Dihydroxy-acid dehydratase, gene ilvD (Rfer_1921), UniProt Q21X56, EC 4.2.1.9
  (2R)-2,3-dihydroxy-3-methylbutanoate => 3-methyl-2-oxobutanoate + H2O [RHEA:24809]
  (2R,3R)-2,3-dihydroxy-3-methylpentanoate => (S)-3-methyl-2-oxopentanoate + H2O [RHEA:27694]
  Cofactors: [2Fe-2S] cluster, Mg(2+)
  Evidence for the pathway: by sequence model
